Simplified representation of a signaling cascade
Mechanisms and causality in molecular diseases. Shannon E. Keenan, et al. Hist Philos Life Sci. 2017 Oct 16;39(4):35-35. PMC6445273, Fig. 2

a Simplified representation of a signaling cascade. This panel shows a generic sequence of proteins and their activating interactions within a cell. b A specific signaling cascade, known as the Ras/ERK pathway. Individual proteins and their interactions are shown. In both panels, arrows indicate activation. (Color figure online)
